ALPL deficiency
KEGG variant 249v1, Homo sapiens
Type: 
Gene: ALPL  alkaline phosphatase, tissue-nonspecific isozyme isoform 1 preproprotein

[Variations]
* mutations; OmimVar: 171760

[Drugs that target it]
* Asfotase alfa: D10595<JP/US>
